# zeta-carotene desaturase
KEGG ortholog K00514
Symbol: ZDS, crtQ
EC: 1.3.5.6

Reactions catalysed:
- all-trans-zeta-Carotene + Reduced acceptor + Oxygen <=> all-trans-Neurosporene + 2 H2O + Acceptor (R04798)
- all-trans-Neurosporene + Reduced acceptor + Oxygen <=> Lycopene + Acceptor + 2 H2O (R04800)
- 9,9'-dicis-zeta-Carotene + 2 Quinone <=> 7,9,7',9'-tetracis-Lycopene + 2 Hydroquinone (R07511)
- 9,9'-dicis-zeta-Carotene + Quinone <=> 7,9,9'-tricis-Neurosporene + Hydroquinone (R09656)
- 7,9,9'-tricis-Neurosporene + Quinone <=> 7,9,7',9'-tetracis-Lycopene + Hydroquinone (R09658)

Pathways:
- Carotenoid biosynthesis (map00906)
- Metabolic pathways (map01100)
- Biosynthesis of secondary metabolites (map01110)

Modules:
- Lycopene biosynthesis, geranylgeranyl-PP => lycopene (M00097)

Functional classification:
- Enzymes > 1. Oxidoreductases > 1.3  Acting on the CH-CH group of donors > 1.3.5  With a quinone or related compound as acceptor > 1.3.5.6  9,9'-dicis-zeta-carotene desaturase

Genes in model organisms:
- Arabidopsis thaliana (thale cress): ZDS
- Oryza sativa japonica (Japanese rice): 4342680
- Synechocystis sp. PCC 6803: crtQ

Cross-references:
- COG: COG3349
- GO: 0016719

References:
- Breitenbach J et al. A higher-plant type zeta-carotene desaturase in the cyanobacterium Synechocystis PCC6803. Plant Mol Biol 36:725-32 (1998) PMID:9526505 [Synechocystis]
- Bartley GE et al. Two Arabidopsis thaliana carotene desaturases, phytoene desaturase and zeta-carotene desaturase, expressed in Escherichia coli, catalyze a poly-cis pathway to yield pro-lycopene. Eur J Biochem 259:396-403 (1999) PMID:9914519
- Breitenbach J et al. Catalytic properties of an expressed and purified higher plant type zeta-carotene desaturase from Capsicum annuum. Eur J Biochem 265:376-83 (1999) doi:10.1046/j.1432-1327.1999.00746.x
